Relations of Homo sapiens MIR936 in Comparative Toxicogenomics Database, through Pathway Commons

MIR936 is affected by Radon [PMID 23294299]; ethanol [PMID 21878650].